Regulon: PsrA regulon
Organism: Alcanivorax borkumensis SK2
Source: RegPrecise 3
Regulator type: Transcription factor
Regulation mode: repressor
Size: 5 genes in 4 operons
Method: comparative genomics reconstruction; positions are relative to the first gene's start codon
Biological process: Fatty acid degradation
Effector: Oleate
Regulator family: TetR
Regulator locus tag: ABO_1016
Regulog: PsrA - Oceanospirillales/Alteromonadales

Regulated operons:
- etfB-etfA. Site: TTTCAAACAAGTGTTTAGAT at -251 (score 5.5). Genes: etfB (ABO_1101): Electron transfer flavoprotein, beta subunit; etfA (ABO_1102): Electron transfer flavoprotein, alpha subunit.
- acdH4. Site: TTTCAAACGCTTGTTTGACT at -138 (score 5.7). Genes: acdH4 (ABO_2102): Acyl-CoA dehydrogenase (EC 1.3.99.3).
- etfD. Site: ATCTAAACACTTGTTTGAAA at -233 (score 5.4). Genes: etfD (ABO_1100): Electron transfer flavoprotein-ubiquinone oxidoreductase (EC 1.5.5.1).
- psrA. Sites: GGGCAAACGTATGTTTGAAA at -48 (score 4.9); TTTGAAACGTATGTTTCGAA at -35 (score 5.1). Genes: psrA (ABO_1016): Predicted transcriptional regulator for fatty acid degradation PsrA, TetR family.
